Curated chemical-gene interactions, Comparative Toxicogenomics Database
Organism: Rattus norvegicus

Interactions in context:
- the compound inhibits the reaction [Doxorubicin results in increased phosphorylation of MLKL protein] (PMID 36764612)
- the compound inhibits the reaction [Doxorubicin results in increased phosphorylation of RIPK1 protein] (PMID 36764612)
- the compound inhibits the reaction [Doxorubicin results in increased phosphorylation of RIPK3 protein] (PMID 36764612)

Effects on cell and tissue processes:
- the compound inhibits the reaction [Doxorubicin results in decreased cellular metabolic process], in Myocytes, Cardiac, Cell Line (PMID 36764612)
- the compound inhibits the reaction [Doxorubicin results in decreased necroptotic process], in Myocytes, Cardiac, Cell Line (PMID 36764612)

Compound: GSK2795039 (MeSH C000607558)
